Beyond evidence-based data: scientific rationale and tumor behavior to drive sequential and personalized therapeutic strategies for the treatment of metastatic renal cell carcinoma
Beyond evidence-based data: scientific rationale and tumor behavior to drive sequential and personalized therapeutic strategies for the treatment of metastatic renal cell carcinoma. Lorena Incorvaia, et al. Oncotarget. 2016 Apr 19;7(16):21259-21271. PMC5008283, F1

RCC is a highly vascularized tumor type. The chronic angiogenesis is required for growth of these tumors. Under normal conditions HIF (hypoxia inducible factor) is constitutively degraded. HIF promotes transcription of gene involved in the angiogenesis-pathway and tumor progression such as VEGF, PDGF and TGF-alfa. Inactivation of the von Hippel-Lindau (VHL) gene leads to accumulation of HIF transcription factors and subsequent activation of several mediator of angiogenesis. Also the activation of the mammalian target of rapamycin (mTOR) signaling pathway may result in HIF accumulation. Temsirolimus and everolimus are kinase inhibitors of mTOR complex 1 (mTORC1); bevacizumab is a humanized anti-VEGF monoclonal antibody; sorafenib, sunitinib, pazopanib and axitinib are multikinase inhibitor (TKIs) of growth factor receptors involved in the activation of angiogenesis-related pathways.
